A drug group

[Class]
* Cardiovascular agent
* DG01575  Calcium channel blocker
* DG01573  Calcium channel T type blocker
* Neuropsychiatric agent
* DG02030  Anesthetics
* DG01675  Local anesthetic
* DG01673  Amide type local anesthetic

This drug group is Prilocaine.
KEGG drug group DG00803

[Members]
* D00553  Prilocaine (USP/INN); Propitocaine (JAN)
* D01243  Prilocaine hydrochloride (USP); Propitocaine hydrochloride (JAN)  <US>

[Comment]
* ATC code: N01BB04
